# YjdR - Streptococcaceae

Organism: Streptococcaceae
Source: RegPrecise 3
Regulator type: Transcription factor
Genomes: Streptococcus pyogenes M1 GAS (3 genes); Streptococcus pneumoniae TIGR4 (3 genes); Streptococcus agalactiae 2603V/R (3 genes); Streptococcus mutans UA159 (3 genes); Streptococcus uberis 0140J (5 genes); Streptococcus thermophilus CNRZ1066 (3 genes); Streptococcus mitis B6 (3 genes); Streptococcus sanguinis SK36 (3 genes); Streptococcus suis 05ZYH33 (4 genes); Streptococcus gordonii str. Challis substr. CH1 (3 genes); Streptococcus dysgalactiae subsp. equisimilis GGS_124 (3 genes); Streptococcus equi subsp. zooepidemicus MGCS10565 (1 genes); Streptococcus gallolyticus UCN34 (3 genes)
Most common sites: ATAGTTATCTAGAGAACTAA, ATTATTCTCCAGAGAACTAT, ATAGTTCTCACGGTAACTAT, ATAGTTCTCACGATAACTAA, ATAGTTTTCATGAGAACTAT, ATAGTTCTCTTAAGAACTAA

Regulated gene orthologs, most conserved first:
- yjdR (Predicted multidrug resistance transcriptional regulator, MarR family): 13 of 13 genomes (SPy0228, SP_1920, SAG1332, SMU.921, SUB1690, str0432, smi_1836, SSA_0460, SSU05_2039, SGO_1752, SDEG_1978, Sez_0219, GALLO_1290)
- yfiB (Predicted ABC multidrug transporter, ATP-binding and permease protein): 7 of 13 genomes (SP_1919, SMU.922, str0433, smi_1835, SSA_0461, SGO_1751, GALLO_1289)
- yfiC (Predicted ABC multidrug transporter, ATP-binding and permease protein): 7 of 13 genomes (SP_1918, SMU.923, str0434, smi_1834, SSA_0462, SGO_1750, GALLO_1288)
- ydaG (Predicted ABC multidrug transporter, ATP-binding and permease protein): 4 of 13 genomes (SPy0229, SUB1689, SSU05_2038, SDEG_1977)
- ydbA (Predicted ABC multidrug transporter, ATP-binding and permease protein): 4 of 13 genomes (SPy0230, SUB1688, SSU05_2037, SDEG_1976)
- yjdE (Predicted drug resistance transporter, EmrB/QacA family): 2 of 13 genomes (SAG1707, SUB1642)
- yjdF (Conserved hypothetical protein): 2 of 13 genomes (SAG1706, SUB1643)

Biological process: Multidrug resistance
Regulator family: MarR
